Pathway figure: Apoptotic processes in PD
Paper: Pharmacological Therapy in Parkinson's Disease: Focus on Neuroprotection. Zsigmond Tamas Kincses, et al. CNS Neurosci Ther. 2011 Oct;17(5):345-367. PMC6493808, Figure 2
Candidate Homo sapiens genes, from OCR of the figure and alias matching: WDTC1, AIFM1, CASP1, CASP2, CASP3, CASP14, CASP7, CASP8, CASP12, CASP9, MAPK8, CASP10, JUN, FAS, CASP4, MAPK9, MAPK10, DIABLO, CASP5, CASP6, BAK1

Caption: Apoptotic processes in PD. Extrinsic pathway initiated from the cell surface receptors (e.g., Fas) and proceeding through a cascade of events, in which caspases are involved. The activation of the intrinsic pathway begins with the permeabilization of the mitochondrial outer membrane, which leads to the release of key mitochondrial proteins (such as cytochrome c, Smacs, AIF, etc.). Members of the Bcl2 family of proteins are important modulators of pro‐ and antiapoptotic mechanisms. The inset shows the structure of the mitochondrion and the respiratory chain (JNK, c‐Jun N‐terminal kinase; Smacs, secondary mitochondria‐derived activator caspases; AIF, apoptosis inducing factor; Apaf‐1, apoptotic peptidase activating factor 1).
